MNXR160390: Formation of 1-Heptadecanoylglycerophosphocholine by Phospholipase A2

Reaction: 1-heptadecanoyl-sn-glycero-3-phosphocholine (MNXM60745) + R total 2 position (MNXM739609) = phosphatidylcholine(1+) (MNXM726687) + H2O (WATER)
Not balanced or not checked.
Compounds:
- 1-heptadecanoyl-sn-glycero-3-phosphocholine (MNXM60745; chebi:74340), C25H52NO7P, charge 0, SMILES CCCCCCCCCCCCCCCCC(=O)OC[C@@H](O)COP(=O)([O-])OCC[N+](C)(C)C
- R total 2 position (MNXM739609; biggM:Rtotal2), CO2*, charge -1, SMILES [*]C(=O)[O-]
- phosphatidylcholine(1+) (MNXM726687; chebi:49183), C10H19NO8P*2, charge 1, SMILES [*]C(=O)OCC(COP(=O)(O)OCC[N+](C)(C)C)OC([*])=O
- H2O (WATER; mnx:WATER), H2O, charge 0, SMILES [H]O[H]

The same reaction in each source database:
- BiGG PCHOLHEP_HSPLA2 (Formation of 1-Heptadecanoylglycerophosphocholine by Phospholipase A2): H+ + R total 2 position + 1-Heptadecanoylglycerophosphocholine = H2O H2O + Phosphatidylcholine (homo sapiens)
